Compound: Odoratol
KEGG compound C09807

Properties
Formula: C17H18O5
Exact mass: 302.1154
Mol weight: 302.32

Classification
Lipids > PK  Polyketides > PK12 Flavonoids > PK1212 Chalcones and dihydrochalcones
Phytochemical compounds > Flavonoids > Flavonoids > Dihydrochalcones

Cross-references
CAS: 94943-12-1
PubChem: 11995
ChEBI: 7729
LIPIDMAPS: LMPK12120574
KNApSAcK: C00000988 C00038410
NIKKAJI: J176.771B
